Organism: Synechocystis sp. (strain ATCC 27184 / PCC 6803 / Kazusa)

Sub-pathway: 1-deoxy-D-xylulose 5-phosphate from D-glyceraldehyde 3-phosphate and pyruvate
Step 1 of 1: 1-deoxy-D-xylulose-5-phosphate synthase, gene dxs (sll1945), UniProt P73067, EC 2.2.1.7
  D-glyceraldehyde 3-phosphate + pyruvate + H(+) = 1-deoxy-D-xylulose 5-phosphate + CO2 [RHEA:12605]
  Cofactors: Mg(2+), thiamine diphosphate
  Function: Catalyzes the acyloin condensation reaction between C atoms 2 and 3 of pyruvate and glyceraldehyde 3-phosphate to yield 1-deoxy-D-xylulose-5-phosphate (DXP).
  Evidence for the pathway: by sequence model

Pathway: 1-deoxy-D-xylulose 5-phosphate biosynthesis (metabolic intermediate biosynthesis) in Synechocystis sp. (strain ATCC 27184 / PCC 6803 / Kazusa).
